ADPRH
Organism: Homo sapiens
Identifier: P54922
Protein name: ADP-ribosylhydrolase ARH1

Regulation collected from pathway and interaction resources:
- AR (Androgen receptor) regulates transcription of ADPRH [HTRIdb; PMID 20610535]
- FOXP3 (Forkhead box protein P3) regulates transcription of ADPRH [HTRIdb; PMID 20554955]

Intercellular roles and location: ecm, intracellular